A compound

Properties:
- Formula: C20H12O2
- Exact mass: 284.0837
- Mol weight: 284.31

Reactions:
- Benzo[a]pyrene-cis-4,5-dihydrodiol <=> this compound (R09205, EC 1.3.-.-)
- this compound + Oxygen <=> 4,5-Chrysenedicarboxylate (R09206, EC 1.13.11.-)

Pathways:
- Polycyclic aromatic hydrocarbon degradation (map00624)
- Microbial metabolism in diverse environments (map01120)

Name of this compound: 4,5-Dihydroxybenzo[a]pyrene
KEGG compound C18279
Also called: Benzo[a]pyrene-4,5-diol

Cross-references:
- CAS: 57304-00-4
- PubChem: 103061461
